Chlorophyll biosynthesis in Synechocystis sp. (strain ATCC 27184 / PCC 6803 / Kazusa)

Class: Porphyrin-containing compound metabolism

Member: Magnesium-chelatase subunit ChlD, gene chlD (slr1777), UniProt P72772, EC 6.6.1.1
  protoporphyrin IX + Mg(2+) + ATP + H2O = Mg-protoporphyrin IX + ADP + phosphate + 3 H(+) [RHEA:13961]
  Function: Involved in chlorophyll biosynthesis; introduces a magnesium ion into protoporphyrin IX to yield Mg-protoporphyrin IX.
Member: Chlorophyll a synthase, gene chlG, UniProt Q55145, EC 2.5.1.62
  phytyl diphosphate + chlorophyllide a + H(+) => chlorophyll a + diphosphate [RHEA:17317] PMID:9092496
  Location: Cell membrane; Multi-pass membrane protein
  Evidence for the pathway: experimental (PMID:9092496)
Member: Magnesium-chelatase subunit ChlI, gene chlI (slr1030), UniProt P51634, EC 6.6.1.1
  protoporphyrin IX + Mg(2+) + ATP + H2O = Mg-protoporphyrin IX + ADP + phosphate + 3 H(+) [RHEA:13961]
  Function: Involved in chlorophyll biosynthesis; introduces a magnesium ion into protoporphyrin IX to yield Mg-protoporphyrin IX.
Member: Geranylgeranyl diphosphate reductase, gene chlP (sll1091), UniProt Q55087, EC 1.3.1.83
  geranylgeranyl diphosphate + 3 NADPH + 3 H(+) => phytyl diphosphate + 3 NADP(+) [RHEA:26229] PMID:15694347
  Evidence for the pathway: experimental (PMID:15694347)
Member: Glutamyl-tRNA reductase, gene hemA (slr1808), UniProt P28463, EC 1.2.1.70
  (S)-4-amino-5-oxopentanoate + tRNA(Glu) + NADP(+) = L-glutamyl-tRNA(Glu) + NADPH + H(+) [RHEA:12344]
  Regulation: Feedback inhibition by heme.
  Function: Catalyzes the NADPH-dependent reduction of glutamyl-tRNA(Glu) to glutamate 1-semialdehyde (GSA).
  Evidence for the pathway: by sequence model
Member: Porphobilinogen deaminase, gene hemC (slr1887), UniProt P73660, EC 2.5.1.61
  4 porphobilinogen + H2O = hydroxymethylbilane + 4 NH4(+) [RHEA:13185]
  Cofactors: dipyrromethane
Member: Glutamate-1-semialdehyde 2,1-aminomutase, gene hemL (sll0017), UniProt Q55665, EC 5.4.3.8
  (S)-4-amino-5-oxopentanoate = 5-aminolevulinate [RHEA:14265]
  Cofactors: pyridoxal 5'-phosphate
  Location: Cytoplasm
Member: Light-dependent protochlorophyllide reductase, gene por (slr0506), UniProt Q59987, EC 1.3.1.33
  chlorophyllide a + NADP(+) = protochlorophyllide a + NADPH + H(+) [RHEA:11132]
